Reaction: cladribine (MNXM11127) + ATP (MNXM3) = 2-Chloro-2'-deoxyadenosine 5'-monophosphate (MNXM165871) + ADP (MNXM40333)
Not balanced or not checked.
Compounds:
- cladribine (MNXM11127; chebi:567361), C10H12ClN5O3, charge 0, SMILES NC1=C2N=CN([C@H]3C[C@H](O)[C@@H](CO)O3)C2=NC(Cl)=N1
- ATP (MNXM3; chebi:30616), C10H12N5O13P3, charge -4, SMILES NC1=NC=NC2=C1N=CN2[C@@H]1O[C@H](COP(=O)([O-])OP(=O)([O-])OP(=O)([O-])[O-])[C@@H](O)[C@H]1O
- 2-Chloro-2'-deoxyadenosine 5'-monophosphate (MNXM165871; sabiorkM:28746)
- ADP (MNXM40333; chebi:456216), C10H12N5O10P2, charge -3, SMILES NC1=NC=NC2=C1N=CN2[C@@H]1O[C@H](COP(=O)([O-])OP(=O)([O-])[O-])[C@@H](O)[C@H]1O

The same reaction in each source database:
- SABIO-RK: ATP + 2-Chloro-2'-deoxyadenosine = ADP + 2-Chloro-2'-deoxyadenosine 5'-monophosphate

Names: deoxyguanosine kinase
EC numbers: 2.7.1.113 (deoxyguanosine kinase)
Source identifiers: SABIO-RK 13361
MetaNetX MNXR131978
